Sengupta2015 - Knowledge base model of human energy pool network (HEPNet) (BioModels BIOMD0000000579) (part 1 of 3)

Organism: Homo sapiens
Publication: PMID 26053019
Annotated as: GO:0006091

Sengupta2015 - Knowledge base model of human energy pool network (HEPNet)
This model is described in the article:
HEPNet: A Knowledge Base Model of Human Energy Pool Network for Predicting the Energy Availability Status of an Individual.
Sengupta A, Grover M, Chakraborty A, Saxena S.
PLoS ONE 2015; 10(6): e0127918
Abstract:
HEPNet is an electronic representation of metabolic reactions occurring within human cellular organization focusing on inflow and outflow of the energy currency ATP, GTP and other energy associated moieties. The backbone of HEPNet consists of primary bio-molecules such as carbohydrates, proteins and fats which ultimately constitute the chief source for the synthesis and obliteration of energy currencies in a cell. A series of biochemical pathways and reactions constituting the catabolism and anabolism of various metabolites are portrayed through cellular compartmentalization. The depicted pathways function synchronously toward an overarching goal of producing ATP and other energy associated moieties to bring into play a variety of cellular functions. HEPNet is manually curated with raw data from experiments and is also connected to KEGG and Reactome databases. This model has been validated by simulating it with physiological states like fasting, starvation, exercise and disease conditions like glycaemia, uremia and dihydrolipoamide dehydrogenase deficiency (DLDD). The results clearly indicate that ATP is the master regulator under different metabolic conditions and physiological states. The results also highlight that energy currencies play a minor role. However, the moiety creatine phosphate has a unique character, since it is a ready-made source of phosphoryl groups for the rapid synthesis of ATP from ADP. HEPNet provides a framework for further expanding the network diverse age groups of both the sexes, followed by the understanding of energetics in more complex metabolic pathways that are related to human disorders.

Compartments: default (size 1); mitochondria (size 1); mit_inner_membrane (size 1); IMS (size 1); mit_outer_membrane (size 1)

Species
- cis-Aconitate [mitochondria]: symbol s4; simple molecule; initial 13; KEGG C00417; CHEBI:32805
- car_mat [mitochondria]: symbol s136; simple molecule; initial 43
- Xylulose5P [default]: symbol s188; simple molecule; initial 0.43; KEGG C03291; CHEBI:16593
- Unbranched alpha(1,4)polymer [default]: symbol s253; simple molecule; initial 0
- UREA [mitochondria]: symbol s49; simple molecule; initial 6500; KEGG C00086; CHEBI:16199
- UDP-galactose1phosphate uridylyl transferase [default]: symbol s308; protein; initial 0; EC 2.7.7.12; KEGG K00965; KEGG hsa:2592; UniProt P07902 GALT; KEGG R00289
- UDP-Glucose [default]: symbol s335; simple molecule; initial 155; KEGG C00029; CHEBI:18066
- UDP glucose4epimerase [default]: symbol s13; protein; initial 0; KEGG K01784; EC 5.1.3.2; KEGG hsa:2582; UniProt Q14376 GALE; KEGG R00291
- UDP Glucose Phosphorylase [default]: symbol s201; protein; initial 0; EC 2.7.7.9; KEGG K00963; KEGG hsa:7360; UniProt Q16851 UGP2
- UDP [default]: symbol s199; simple molecule; initial 41; KEGG C00015; CHEBI:17659
- Triokinase [default]: symbol s294; protein; initial 0; EC 2.7.1.28
- Triglyceride [default]: symbol s292; simple molecule; initial 43.2; KEGG C00422; CHEBI:17855
- Trehalose [default]: symbol s297; simple molecule; initial 0.056; KEGG C01083; CHEBI:16551
- Trehalase [default]: symbol s298; protein; initial 0; KEGG K01194; KEGG hsa:11181; EC 3.2.1.28; UniProt O43280 TREH
- Transketolase [default]: symbol s337; protein; initial 0; EC 2.2.1.1; KEGG K00615; KEGG hsa:7086; UniProt P29401 TKT
- Transaldolase [default]: symbol s248; protein; initial 0; EC 2.2.1.2; KEGG K00616; KEGG hsa:6888; UniProt P37837 TALDO1
- Thiolase [mitochondria]: symbol s362; protein; initial 0; EC 2.3.1.9; KEGG K00626; KEGG hsa:38; KEGG hsa:39; UniProt P24752 ACAT1; UniProt Q9BWD1 ACAT2
- TPP [mitochondria]: symbol s94; simple molecule; initial 0.0032; KEGG C00068; CHEBI:9532
- Sucrose [default]: symbol s284; simple molecule; initial 1.8; KEGG C00089; CHEBI:17992
- Sucrase [default]: symbol s283; protein; initial 0; KEGG K01203; KEGG hsa:6476; EC 3.2.1.10; UniProt P14410 SI
- Succinate dehydrogenase [mitochondria]: symbol s26; protein; initial 0; EC 1.3.5.1; KEGG K00234; KEGG K00235; KEGG hsa:6390; UniProt O14521 SDHD; UniProt P51649 ALDH5A1
- Succinate [mitochondria]: symbol s7; simple molecule; initial 0; KEGG C00042; CHEBI:15741
- Sedoheptulase7P [default]: symbol s244; simple molecule; initial 0.89; KEGG C05382; CHEBI:15721
- S CoA synthase [mitochondria]: symbol s58; protein; initial 0; UniProt Q9P2R7 SUCLA2; UniProt P53597 SUCLG1; EC 6.2.1.5; KEGG hsa:8803; KEGG ptr:452711; KEGG K01902; KEGG K01903
- S CoA [mitochondria]: symbol s6; simple molecule; initial 20; KEGG C00091; CHEBI:15380
- Ribose5P [default]: symbol s187; simple molecule; initial 13.2; KEGG C00117; CHEBI:17797
- QH2 [mit_inner_membrane]: symbol s388; protein; initial 7.4; EC 1.6.5.3; KEGG R02163; UniProt O75251 NDUFS7; KEGG hsa:374291
- Q [mit_inner_membrane]: symbol s267; protein; initial 0
- Pyruvate [default]: symbol s11; simple molecule; initial 64; KEGG C00022; CHEBI:32816
- Pi [default]: symbol s44; simple molecule; initial 379.1
- Pi [mitochondria]: symbol s344; simple molecule; initial 379.1
- Phosphopentose isomerase [default]: symbol s193; protein; initial 0; EC 5.3.1.6; KEGG ggo:101148377; KEGG K01807; KEGG R01056; UniProt P49247 RPIA
- Phosphohexo isomerase [default]: symbol s79; protein; initial 0; EC 5.3.1.9; KEGG K01810; KEGG hsa:2821; KEGG R00771; UniProt P06744 GPI
- Phosphogluco mutase [default]: symbol s249; protein; initial 0; EC 5.4.2.2; KEGG K01835; KEGG hsa:5236; UniProt P36871 PGM1
- PYRUVATE KINASE [default]: symbol s45; protein; initial 0; EC 2.7.1.40; UniProt P30613 PKLR; KEGG K00873; KEGG hsa:5315; KEGG C02601; KEGG R03993
- PYRUVATE DEHYDROGENASE [mitochondria]: symbol s91; protein; initial 0; EC 1.2.4.1; KEGG K00161; KEGG K00162; KEGG hsa:5161; KEGG hsa:5160; KEGG hsa:5162; UniProt P29803 PDHA2; UniProt P08559 PDHA1
- PYRUVATE CARBOXYLASE [default]: symbol s90; protein; initial 0; EC 6.4.1.1; KEGG K01958; KEGG hsa:5091; UniProt P11498 PC
- PPi [default]: symbol s200; simple molecule; initial 1.8; KEGG C00013; CHEBI:29888
- PPi [mitochondria]: symbol s363; simple molecule; initial 1.8; KEGG C00013; CHEBI:29888
- PHOSPHO TRIOSE ISOMERASE [default]: symbol s36; protein; initial 0; KEGG pop:POPTR_724697; EC 5.3.1.1; UniProt P60174 TPI1
- PGA MUTASE [default]: symbol s43; protein; initial 0; UniProt P15259 PGAM2; UniProt P18669 PGAM1; EC 5.4.2.11; KEGG K01834; KEGG hsa:441531
- PGA KINASE [default]: symbol s86; protein; initial 0; EC 2.7.2.3; KEGG K00927; KEGG hsa:5230; KEGG hsa:5232; UniProt P07205 PGK2; UniProt P00558 PGK1
- PEP CARBOXYKINASE [default]: symbol s88; protein; initial 0; EC 4.1.1.32; KEGG K01596; KEGG hsa:5106; KEGG hsa:5105; UniProt P35558 PCK1
- PEP [default]: symbol s10; simple molecule; initial 17.4; KEGG C00074; CHEBI:18021
- Ornithine [mitochondria]: symbol s34; simple molecule; initial 89; KEGG C00077; CHEBI:15729
- OXALOACETATE [default]: symbol s81; simple molecule; initial 61; KEGG C00036; CHEBI:30744
- OAA [mitochondria]: symbol s50; simple molecule; initial 61; KEGG C00036; CHEBI:30744
- NAPDH [default]: symbol s190; simple molecule; initial 51; KEGG C00005; CHEBI:16474
- NADPH [default]: symbol s185; simple molecule; initial 51
- NADP+ [default]: symbol s334; simple molecule; initial 0; KEGG C00006; CHEBI:18009
- NADH [default]: symbol s67; simple molecule; initial 22; KEGG C00004; CHEBI:16908
- NADH [mitochondria]: symbol s351; simple molecule; initial 22; KEGG C00004; CHEBI:16908
- NADH [mitochondria]: symbol s381; simple molecule; initial 22; KEGG C00004; CHEBI:16908
- NAD+ [default]: symbol s93; simple molecule; initial 24; KEGG C00003; CHEBI:15846
- NAD+ [mitochondria]: symbol s355; simple molecule; initial 24; KEGG C00003; CHEBI:15846
- Mg2+ [default]: symbol s333; ion; initial 850; KEGG C00305; CHEBI:18420
- Mg2+ [mitochondria]: symbol s357; ion; initial 850; KEGG C00305; CHEBI:18420
- Malate dehydrogenase [mitochondria]: symbol s28; protein; initial 0; UniProt P40926 MDH2; EC 1.1.1.37; KEGG K00024; KEGG K00025; KEGG K00026; KEGG hsa:4190; KEGG hsa:4191
- Malate [mitochondria]: symbol s9; simple molecule; initial 3.2; KEGG C00711; CHEBI:6650
- Limit Dextrin [default]: symbol s252; simple molecule; initial 0; KEGG C02049; CHEBI:28912
- Lactose [default]: symbol s307; simple molecule; initial 1.45; KEGG C01970; CHEBI:36218
- Lactonase [default]: symbol s189; protein; initial 0; EC 3.1.1.17; KEGG K01053; KEGG hsa:9104; UniProt Q15493 RGN
- Lactate [default]: symbol s296; simple molecule; initial 740; KEGG C00186; CHEBI:422
- LIPOATE [mitochondria]: symbol s95; simple molecule; initial 0.077
- Isocitrate dehydrogenase [mitochondria]: symbol s56; protein; initial 0; EC 1.1.1.41; UniProt O75874 IDH1; KEGG K00030; KEGG hsa:3421; KEGG C04125; KEGG R04401
- Isocitrate [mitochondria]: symbol s52; simple molecule; initial 6; KEGG C00311; CHEBI:30887
- Hexokinase [default]: symbol s16; protein; initial 0; EC 2.7.1.1; UniProt P52789 HK2; UniProt P19367 HK1; KEGG K00844; KEGG hsa:80201
- HMGCoA [mitochondria]: symbol s322; simple molecule; initial 0.25; KEGG C00356; CHEBI:15467
- HMG-CoA Synthase [mitochondria]: symbol s327; protein; initial 0; EC 2.3.3.10; KEGG K01641; KEGG hsa:3157; KEGG hsa:3158; UniProt P54868 HMGCS2; UniProt Q01581 HMGCS1
- HCO3-+ NH4+ [mitochondria]: symbol s25; simple molecule; initial 24900; KEGG C00288; CHEBI:17544; KEGG C01342; CHEBI:28938
- H2O [default]: symbol s64; simple molecule; initial 5.5e+07; KEGG C00001; CHEBI:15377
- H2O [mitochondria]: symbol s347; simple molecule; initial 5.5e+07; KEGG C00001; CHEBI:15377
- H20 [default]: symbol s32; simple molecule; initial 5.5e+07; KEGG C00001; CHEBI:15377
- H+ [default]: symbol s329; ion; initial 0; KEGG C00080; CHEBI:15378
- H+ [mitochondria]: symbol s361; ion; initial 0; KEGG C00080; CHEBI:15378
- Glygogen Phosphorylase [default]: symbol s255; protein; initial 0; KEGG hsa:5836; KEGG hsa:5837; KEGG hsa:5834; EC 2.4.1.1; KEGG K16153; KEGG R00076; KEGG R00077; UniProt P06737 PYGL
- Glycosyl-4,6-Transferase [default]: symbol s250; protein; initial 0; EC 2.4.1.24
- Glycosyl transferase [default]: symbol s203; protein; initial 0; EC 2.4.1.102; KEGG hsa:2650; KEGG K00727; UniProt Q02742 GCNT1
- Glycogen phosphorylase [default]: symbol s251; protein; initial 0; EC 2.4.1.1; KEGG K16153; KEGG hsa:5836; KEGG hsa:5837; KEGG hsa:5834; KEGG R00076; KEGG R00077; UniProt P06737 PYGL
- Glycogen Synthase [default]: symbol s336; protein; initial 0; EC 2.4.1.11; KEGG K00693; KEGG hsa:2997; KEGG C03185; KEGG C03186; KEGG R04156; UniProt P13807 GYS1
- Glycogen Primer [default]: symbol s197; simple molecule; initial 0
- Glycogen [default]: symbol s198; simple molecule; initial 43.3; KEGG C00182; CHEBI:28087
- Glycerol3P [default]: symbol s51; simple molecule; initial 30; KEGG C00093; CHEBI:15978
- Glyceraldehyde [default]: symbol s293; simple molecule; initial 1476; KEGG C00577; CHEBI:17378
- Glutamine [mitochondria]: symbol s340; protein; initial 586; KEGG C00064; CHEBI:18050
- Glutamine [default]: symbol s378; protein; initial 586; KEGG C00064; CHEBI:18050
- Glutaminase [mitochondria]: symbol s18; protein; initial 0; EC 3.5.1.35
- Glutamate [mitochondria]: symbol s341; protein; initial 7.9; KEGG C00025; CHEBI:16015
- Glutamate [default]: symbol s379; protein; initial 7.9; KEGG C00025; CHEBI:16015
- Glucose [default]: symbol s71; simple molecule; initial 4440; KEGG C00031; CHEBI:4167
- Galactose1P [default]: symbol s302; simple molecule; initial 31; KEGG C00446; CHEBI:17973
- Galactose [default]: symbol s306; simple molecule; initial 88.3; KEGG C00124; CHEBI:4139
- Galactokinase [default]: symbol s305; protein; initial 0; EC 2.7.1.6; KEGG K00849; KEGG hsa:2584; KEGG hsa:2585; UniProt Q01415 GALK2; UniProt P51570 GALK1
- GTP [default]: symbol s48; simple molecule; initial 56; KEGG C00044; CHEBI:15996
- GDP [default]: symbol s241; simple molecule; initial 15; KEGG C00035; CHEBI:17552
- GDP [mitochondria]: symbol s352; simple molecule; initial 15; KEGG C00035; CHEBI:17552
- GA3P [default]: symbol s35; simple molecule; initial 4.8; KEGG C00118; CHEBI:29052
- G6PDehydrogenase [default]: symbol s186; protein; initial 0; UniProt P11413 G6PD; KEGG K00036; EC 1.1.1.49; KEGG hsa:2539
- G6P [default]: symbol s234; simple molecule; initial 29.1; KEGG C00092; CHEBI:4170
- G3P DEHYDROGENASE [default]: symbol s85; protein; initial 0; EC 1.2.1.12; KEGG hsa:2597; KEGG K00134; UniProt O14556 GAPDHS
- G1P [default]: symbol s195; simple molecule; initial 5; KEGG C00103; CHEBI:29042
- G-6-P Phosphatase [default]: symbol s77; protein; initial 0; EC 3.1.3.9; KEGG K01084; KEGG hsa:57818; UniProt P35575 G6PC1
- Fumarate [mitochondria]: symbol s40; simple molecule; initial 1.5; KEGG C00122; CHEBI:18012
- Fumarase [mitochondria]: symbol s27; protein; initial 0; EC 4.2.1.2; KEGG bmy:Bm1_47480; UniProt P07954 FH
- Fructose [default]: symbol s286; simple molecule; initial 31; KEGG C00085; CHEBI:15946
- Fructokinase [default]: symbol s287; protein; initial 0; KEGG K00850; KEGG hsa:5213; EC 2.7.1.11; UniProt P08237 PFKM
- FeS [mitochondria]: symbol s374; protein; initial 0; UniProt P07332 FES; KEGG K07527; KEGG hsa:2242; EC 2.7.10.2
- FeS [mit_inner_membrane]: symbol s377; protein; initial 0; EC 2.7.10.2; UniProt P07332 FES; KEGG hsa:2242; KEGG K07527
- FMN [mit_inner_membrane]: symbol s269; protein; initial 0.0075; KEGG C00061; CHEBI:17621
- FADH2 [mitochondria]: symbol s353; simple molecule; initial 0; KEGG C01352; CHEBI:17877
- FAD [mitochondria]: symbol s356; simple molecule; initial 0.075; KEGG C00016; CHEBI:16238
- FA [default]: symbol s53; simple molecule; initial 0; KEGG C00061; CHEBI:17621
- F6P [default]: symbol s3; simple molecule; initial 10.2; KEGG C00085; CHEBI:15946
- F1P [default]: symbol s285; simple molecule; initial 0.17; KEGG C01094; CHEBI:18105
- F1,6P [default]: symbol s73; simple molecule; initial 1.2; KEGG C00354; CHEBI:16905
- F1,6BISPHOSPHATASE [default]: symbol s31; protein; initial 0; KEGG K02446; KEGG K03841; KEGG K04041; KEGG hsa:2203; KEGG hsa:8789; EC 3.1.3.11; UniProt P09467 FBP1; UniProt O00757 FBP2
- Erythrose4P [default]: symbol s247; simple molecule; initial 1770; KEGG C00279; CHEBI:48153
- Epimerase [default]: symbol s194; protein; initial 0; EC 5.1.3.2; KEGG K01784; KEGG hsa:2582; KEGG R00291; UniProt Q14376 GALE
- Enoyl-CoA hydratase [mitochondria]: symbol s365; protein; initial 0; EC 4.2.1.17; KEGG K07511; KEGG hsa:1892; UniProt P30084 ECHS1
- ENOLASE [default]: symbol s87; protein; initial 0; EC 4.2.1.11; KEGG K01689; KEGG hsa:2027; UniProt P13929 ENO3; UniProt P09104 ENO2; UniProt P06733 ENO1
- DHAP [default]: symbol s82; simple molecule; initial 15.6; KEGG C00111; CHEBI:16108
- D-Ribulose5P [default]: symbol s183; simple molecule; initial 1.58; KEGG C00199; CHEBI:17363
- D-Beta-Hydroxybutyrate [mitochondria]: symbol s325; simple molecule; initial 36; KEGG C05984; CHEBI:1148
- D Betahydroxybutyrate dehydrogenase [mitochondria]: symbol s330; protein; initial 0; EC 1.1.1.30; KEGG K00019; KEGG hsa:56898; UniProt Q9BUT1 BDH2; KEGG hsa:622; UniProt Q02338 BDH1
- Cyb [mit_inner_membrane]: symbol s265; protein; initial 0
- Cya-a3 [mit_inner_membrane]: symbol s258; protein; initial 0; EC 4.6.1.1; KEGG K01768; KEGG hsa:109; UniProt O60266 ADCY3; KEGG C16088; KEGG C16089
- CyC2 [mit_inner_membrane]: symbol s263; protein; initial 0
- CyC [mit_inner_membrane]: symbol s262; protein; initial 0; UniProt Q8ND76 CCNY; KEGG hsa:219771
- CoA-SH [default]: symbol s238; simple molecule; initial 20; KEGG C00010; CHEBI:15346
- CoA-SH [mitochondria]: symbol s350; simple molecule; initial 20; KEGG C00010; CHEBI:15346
- Co-Ash [mitochondria]: symbol s92; simple molecule; initial 20; KEGG C00010; CHEBI:15346
- Citrullyl AMP intermediate [mitochondria]: symbol s38; simple molecule; initial 0
- Citrulline [mitochondria]: symbol s342; simple molecule; initial 38; KEGG C00327; CHEBI:16349
- Citrate Synthase [mitochondria]: symbol s54; protein; initial 0; KEGG K01647; KEGG hsa:1431; EC 2.3.3.1; UniProt P53396 ACLY
- Citrate [mitochondria]: symbol s2; simple molecule; initial 190; KEGG C00158; CHEBI:30769
- Carnitine_cyt [default]: symbol s126; simple molecule; initial 43; KEGG C00318; CHEBI:16347
- Carbamoyl phosphate synthetase I [mitochondria]: symbol s41; protein; initial 0; UniProt P31327 CPS1; EC 6.3.5.5; KEGG hsa:790
- Carbamoyl phosphate [mitochondria]: symbol s33; simple molecule; initial 0; KEGG C00169; CHEBI:17672
- CO2 [default]: symbol s237; simple molecule; initial 21600; KEGG C00011; CHEBI:16526
- CO2 [mitochondria]: symbol s349; simple molecule; initial 21600; KEGG C00011; CHEBI:16526
- CAC [mit_inner_membrane]: symbol s122; protein; initial 0; KEGG C01470; CHEBI:15335
- C8Acyl-CoA [mitochondria]: symbol s109; simple molecule; initial 0; KEGG C00040; CHEBI:17984
- C8 L-3-hydroxyacyl-CoA [mitochondria]: symbol s112; simple molecule; initial 0; KEGG C00640; CHEBI:15455
- C8 Ketoacyl-CoA [mitochondria]: symbol s111; simple molecule; initial 0
- C8 2-trans-enoyl-CoA [mitochondria]: symbol s113; simple molecule; initial 0; KEGG C03221; CHEBI:15471
- C6Acyl-CoA [mitochondria]: symbol s110; simple molecule; initial 0; KEGG C00040; CHEBI:17984
- C6 L-3-hydroxyacyl-CoA [mitochondria]: symbol s115; simple molecule; initial 0; KEGG C00640; CHEBI:15455
- C6 Ketoacyl-CoA [mitochondria]: symbol s116; simple molecule; initial 0
- C6 2-trans-enoyl-CoA [mitochondria]: symbol s114; simple molecule; initial 0; KEGG C03221; CHEBI:15471
- C4Acyl-CoA [mitochondria]: symbol s117; simple molecule; initial 0; KEGG C00040; CHEBI:17984
- C4 L-3-hydroxyacyl-CoA [mitochondria]: symbol s120; simple molecule; initial 0; KEGG C00640; CHEBI:15455
- C4 Ketoacyl-CoA [mitochondria]: symbol s119; simple molecule; initial 0
- C4 2-trans-enoyl-CoA [mitochondria]: symbol s121; simple molecule; initial 0; KEGG C00658; CHEBI:50998
- C22car_ims [IMS]: symbol s127; simple molecule; initial 0
- C22car_ims [mitochondria]: symbol s367; simple molecule; initial 0
- C22Acyl-CoA [mitochondria]: symbol s15; simple molecule; initial 0; KEGG C00040; CHEBI:17984
- C22 L-3-hydroxyacyl-CoA [mitochondria]: symbol s22; simple molecule; initial 0; KEGG C00640; CHEBI:15455
- C22 Ketoacyl-CoA [mitochondria]: symbol s37; simple molecule; initial 0
- C22 AcylCoA_cyt [default]: symbol s125; simple molecule; initial 0
- C22 2-trans-enoyl-CoA [mitochondria]: symbol s19; simple molecule; initial 0; KEGG C03221; CHEBI:15471
- C20car_ims [IMS]: symbol s129; simple molecule; initial 0
- C20car_ims [mitochondria]: symbol s371; simple molecule; initial 0
- C20Acyl-CoA [mitochondria]: symbol s42; simple molecule; initial 0; KEGG C00040; CHEBI:17984
- C20 L-3-hydroxyacyl-CoA [mitochondria]: symbol s68; simple molecule; initial 0; KEGG C00640; CHEBI:15455
- C20 Ketoacyl-CoA [mitochondria]: symbol s66; simple molecule; initial 0
- C20 AcylCoA_cyt [default]: symbol s128; simple molecule; initial 0
- C20 2-trans-enoyl-CoA [mitochondria]: symbol s69; simple molecule; initial 0; KEGG C03221; CHEBI:15471
- C18car_ims [IMS]: symbol s131; simple molecule; initial 0
- C18car_ims [mitochondria]: symbol s370; simple molecule; initial 0
- C18Acyl-CoA [mitochondria]: symbol s65; simple molecule; initial 0; KEGG C00040; CHEBI:17984
- C18 L-3-hydroxyacyl-CoA [mitochondria]: symbol s72; simple molecule; initial 0; KEGG C00640; CHEBI:15455
- C18 Ketoacyl-CoA [mitochondria]: symbol s80; simple molecule; initial 0
- C18 AcylCoA_cyt [default]: symbol s130; simple molecule; initial 0
- C18 2-trans-enoyl-CoA [mitochondria]: symbol s70; simple molecule; initial 0; KEGG C03221; CHEBI:15471
- C16car_ims [IMS]: symbol s133; simple molecule; initial 0
- C16car_ims [mitochondria]: symbol s369; simple molecule; initial 0
- C16Acyl-CoA [mitochondria]: symbol s83; simple molecule; initial 0; KEGG C00040; CHEBI:17984
- C16 L-3-hydroxyacyl-CoA [mitochondria]: symbol s96; simple molecule; initial 0; KEGG C00640; CHEBI:15455
- C16 Ketoacyl-CoA [mitochondria]: symbol s89; simple molecule; initial 0
- C16 AcylCoA_cyt [default]: symbol s132; simple molecule; initial 0
- C16 2-trans-enoyl-CoA [mitochondria]: symbol s97; simple molecule; initial 0; KEGG C03221; CHEBI:15471
- C14car_ims [IMS]: symbol s135; simple molecule; initial 0
- C14car_ims [mitochondria]: symbol s368; simple molecule; initial 0
- C14Acyl-CoA [mitochondria]: symbol s84; simple molecule; initial 0; KEGG C00040; CHEBI:17984
- C14 L-3-hydroxyacyl-CoA [mitochondria]: symbol s99; simple molecule; initial 0; KEGG C00640; CHEBI:15455
- C14 Ketoacyl-CoA [mitochondria]: symbol s100; simple molecule; initial 0
- C14 AcylCoA_cyt [default]: symbol s134; simple molecule; initial 0
- C14 2-trans-enoyl-CoA [mitochondria]: symbol s98; simple molecule; initial 0; KEGG C03221; CHEBI:15471
- C12Acyl-CoA [mitochondria]: symbol s101; simple molecule; initial 0; KEGG C00040; CHEBI:17984
- C12 L-3-hydroxyacyl-CoA [mitochondria]: symbol s104; simple molecule; initial 0; KEGG C00640; CHEBI:15455
- C12 Ketoacyl-CoA [mitochondria]: symbol s103; simple molecule; initial 0
- C12 2-trans-enoyl-CoA [mitochondria]: symbol s105; simple molecule; initial 0; KEGG C03221; CHEBI:15471
- C10Acyl-CoA [mitochondria]: symbol s102; simple molecule; initial 0; KEGG C00040; CHEBI:17984
- C10 L-3-hydroxyacyl-CoA [mitochondria]: symbol s107; simple molecule; initial 0; KEGG C00640; CHEBI:15455
- C10 Ketoacyl-CoA [mitochondria]: symbol s108; simple molecule; initial 0
- C10 2-trans-enoyl-CoA [mitochondria]: symbol s106; simple molecule; initial 0; KEGG C03221; CHEBI:15471
- Beta-hydroxyacyl-CoA dehydrogenase [mitochondria]: symbol s366; protein; initial 0; EC 1.1.1.211
- Beta-KetoacylCoA dehydrogenase [mitochondria]: symbol s332; protein; initial 0; EC 1.1.1.211
- Aspartate aminotransferase [mitochondria]: symbol s24; protein; initial 0; UniProt P00505 GOT2; EC 2.6.1.1; KEGG K00811; KEGG hsa:2806; KEGG R00355
- Aspartate [mitochondria]: symbol s23; protein; initial 0; KEGG C00049; CHEBI:17053
- Arginosuccinate [mitochondria]: symbol s39; simple molecule; initial 0.0032; KEGG C03406; CHEBI:15682
- Arginine [mitochondria]: symbol s343; simple molecule; initial 99; KEGG C00062; CHEBI:16467
- Amino acids [default]: symbol s12; protein; initial 0
- Alpha1,6-Glycosidase [default]: symbol s254; protein; initial 0; EC 3.2.1.33; KEGG R02109; KEGG R06158; KEGG K01196; KEGG hsa:178; UniProt P35573 AGL
- Alpha-KG dehydrgenase complex [mitochondria]: symbol s57; protein; initial 0; EC 1.2.4.2; KEGG hsa:4967
- Alpha-KG [mitochondria]: symbol s5; simple molecule; initial 0; KEGG C00026; CHEBI:30915
- Alpha keto acid [default]: symbol s17; simple molecule; initial 0; KEGG C00026; CHEBI:30915
- Alpha KG [default]: symbol s21; simple molecule; initial 8.9; KEGG C00026; CHEBI:30915